A glycan

## Properties
* Mass: 474.4
* Composition: (Glc)2 (Xyl)1

Name of this glycan: (Glc)2 (Xyl)1
KEGG glycan G08409

## Cross-references
* CCSD
* GlyTouCan: G42009TG
* JCGGDB: JCGG-STR013961
